Pathway: L-threonine degradation via oxydo-reductase pathway
Organism: Burkholderia cenocepacia (strain ATCC BAA-245 / DSM 16553 / LMG 16656 / NCTC 13227 / J2315 / CF5610) (Burkholderia cepacia (strain J2315))

Class: Amino-acid degradation

Sub-pathway: glycine from L-threonine
Step 1 of 2: L-threonine 3-dehydrogenase, gene tdh (BceJ2315_34810), UniProt B4EFZ7, EC 1.1.1.103
  L-threonine + NAD(+) = (2S)-2-amino-3-oxobutanoate + NADH + H(+) [RHEA:13161]
  Cofactors: Zn(2+)
  Location: Cytoplasm
  Evidence for the pathway: by sequence model
